# hsa-miR-4738-3p

Organism: Homo sapiens
Source: miRTarBase
Content: experimentally tested microRNA to target interactions; genes are those of the organism named

Weak evidence from HITS-CLIP, PMID 19536157 (9):
VKORC1, SPTSSA, FXN, SNRPD3, SPC24, TLR4, VHLL, GLUD2, EXOSC6

Weak evidence from HITS-CLIP, PMID 23313552 (11):
- AMD1 (adenosylmethionine decarboxylase 1)
- ENPP1 (ectonucleotide pyrophosphatase/phosphodiesterase 1)
- GPKOW (G-patch domain and KOW motifs)
- KLHL7 (kelch like family member 7)
- LYPD3 (LY6/PLAUR domain containing 3)
- NEK4 (NIMA related kinase 4)
- PLXNA3 (plexin A3)
- RNF24 (ring finger protein 24)
- SLC60A1 (solute carrier family 60 member 1)
- TFRC (transferrin receptor)
- ZSCAN22 (zinc finger and SCAN domain containing 22)

Weak evidence from HITS-CLIP, PMID 23824327 (10):
- BCL10 (BCL10 immune signaling adaptor)
- EXPH5 (exophilin 5)
- FAM221B (family with sequence similarity 221 member B)
- FAM43B (family with sequence similarity 43 member B)
- FLYWCH2 (FLYWCH family member 2)
- GFRA1 (GDNF family receptor alpha 1)
- KPNA4 (karyopherin subunit alpha 4)
- MICA (MHC class I polypeptide-related sequence A)
- RBM23 (RNA binding motif protein 23)
- RPAP2 (RNA polymerase II associated protein 2)

Weak evidence from HITS-CLIP, PMID 24906430 (1):
- ABCF3 (ATP binding cassette subfamily F member 3)

Weak evidence from HITS-CLIP, PMID 27418678 (3):
RPSA2 UGGT1 SH3TC2

Weak evidence from HITS-CLIP, PMID 28735896 (1):
PTPRT

Weak evidence from PAR-CLIP, PMID 20371350 (5):
DCAF12, H3-3B, NUFIP2, PMAIP1, SEC14L5

Weak evidence from PAR-CLIP, PMID 21572407 (4):
- ARF1 (ARF GTPase 1)
- CTTNBP2NL (CTTNBP2 N-terminal like)
- NUMB (NUMB endocytic adaptor protein)
- PIGW (phosphatidylinositol glycan anchor biosynthesis class W)

Weak evidence from PAR-CLIP, PMID 22012620 (12):
KANK4, AHSA2P, DDHD2, TAF1D, RNF213, FRK, TRUB1, CSTF1, MCMDC2, MRPL22, FMN2, MAD2L1

Weak evidence from PAR-CLIP, PMID 22100165 (14):
- C2CD2 (C2 calcium dependent domain containing 2)
- C3orf70 (chromosome 3 open reading frame 70)
- CSTF2 (cleavage stimulation factor subunit 2)
- DNAJC10 (DnaJ heat shock protein family (Hsp40) member C10)
- DUSP16 (dual specificity phosphatase 16)
- ELP6 (elongator acetyltransferase complex subunit 6)
- GJD3 (gap junction protein delta 3)
- MCF2L2 (MCF.2 cell line derived transforming sequence-like 2)
- MED14 (mediator complex subunit 14)
- PARD6B (par-6 family cell polarity regulator beta)
- RREB1 (ras responsive element binding protein 1)
- SRSF11 (serine and arginine rich splicing factor 11)
- TMEM106B (transmembrane protein 106B)
- TMPRSS4 (transmembrane serine protease 4)

Weak evidence from PAR-CLIP, PMID 22291592 (1):
RMND5A

Weak evidence from PAR-CLIP, PMID 23446348 (9):
CDCA7 CREBZF FICD FZD9 KLHL15 NUP155 PCBP2 PPIG UBB

Weak evidence from PAR-CLIP, PMID 23592263 (10):
- DDN (dendrin)
- DYNLL2 (dynein light chain LC8-type 2)
- KLF6 (KLF transcription factor 6)
- MFF (mitochondrial fission factor)
- PCBP1 (poly(rC) binding protein 1)
- RER1 (retention in endoplasmic reticulum sorting receptor 1)
- RNF185 (ring finger protein 185)
- SKIL (SKI like proto-oncogene)
- SOD2 (superoxide dismutase 2)
- ZNF394 (zinc finger protein 394)

Weak evidence from PAR-CLIP, PMID 26701625 (5):
AGAP1, MSX1, TOMM40, HMGA2, ZBTB22

Weak evidence from PAR-CLIP, PMID 27292025 (17):
- ALDOA (aldolase, fructose-bisphosphate A)
- EMC10 (ER membrane protein complex subunit 10)
- FAM117B (family with sequence similarity 117 member B)
- IL17RB (interleukin 17 receptor B)
- IL6R (interleukin 6 receptor)
- MBD5 (methyl-CpG binding domain protein 5)
- MDH2 (malate dehydrogenase 2)
- MTDH (metadherin)
- MTRNR2L11 (MT-RNR2 like 11 (pseudogene))
- PADI4 (peptidyl arginine deiminase 4)
- PHB2 (prohibitin 2)
- PLA2G4A (phospholipase A2 group IVA)
- RDH10 (retinol dehydrogenase 10)
- RETREG3 (reticulophagy regulator family member 3)
- RNF40 (ring finger protein 40)
- ZFAND5 (zinc finger AN1-type containing 5)
- ZNF451 (zinc finger protein 451)
